Antimony
Mus musculus, Comparative Toxicogenomics Database, MeSH D000965

Antimony results in increased expression of mRNA:
- Ccl2, CXCL8, Ddit3, Fabp4, Fasn, Hspa5, Il6, Srebf1, Tnf (PMID 37858840)

Antimony results in increased expression of protein:
- Cebpb, Pparg, Ptgs2, Xbp1 (PMID 37858840)
- Havcr1 (PMID 38097005)

Antimony results in decreased expression of protein:
- Gpx4, Mcoln1 (PMID 38097005)

Antimony results in decreased expression of mRNA:
- Cdkn1a (PMID 37858840)

Antimony results in increased phosphorylation of protein:
- Eif2a (PMID 37858840)

Antimony results in increased localization of protein:
- Rela (PMID 37858840)

Interactions in context:
- [Antimony Potassium Tartrate results in increased abundance of Antimony] which results in increased expression of BAX protein (PMID 32920012)
- [Antimony Potassium Tartrate results in increased abundance of Antimony] which results in decreased expression of BCL2 protein (PMID 32920012)
- [Antimony Potassium Tartrate results in increased abundance of Antimony] which results in increased cleavage of CASP3 protein (PMID 32920012)
- Antimony results in increased phosphorylation of [CHUK protein co-treated with IKBKB protein] (PMID 37858840)
- [Antimony Potassium Tartrate results in increased abundance of Antimony] which results in increased phosphorylation of CREB1 protein (PMID 32920012)
- 3-methyladenine inhibits the reaction [[Antimony Potassium Tartrate results in increased abundance of Antimony] which results in decreased expression of FTH1 protein] (PMID 39954839)
- [Antimony Potassium Tartrate results in increased abundance of Antimony] which results in decreased expression of FTH1 protein (PMID 39954839)
- FTH1 protein inhibits the reaction [[Antimony Potassium Tartrate results in increased abundance of Antimony] which results in decreased expression of GPX4 protein] (PMID 39954839)
- 3-methyladenine inhibits the reaction [[Antimony Potassium Tartrate results in increased abundance of Antimony] which results in decreased expression of FTL protein] (PMID 39954839)
- [Antimony Potassium Tartrate results in increased abundance of Antimony] which results in decreased expression of FTL protein (PMID 39954839)
- [Antimony Potassium Tartrate results in increased abundance of Antimony] which results in increased expression of GFAP protein (PMID 34571074)
- [Antimony Potassium Tartrate results in increased abundance of Antimony] which results in decreased expression of GPX4 protein (PMID 39954839)
- ferrostatin-1 inhibits the reaction [[Antimony Potassium Tartrate results in increased abundance of Antimony] which results in decreased expression of GPX4 protein] (PMID 39954839)
- ferrostatin-1 inhibits the reaction [Antimony results in decreased expression of GPX4 protein] (PMID 38097005)
- ferrostatin-1 inhibits the reaction [Antimony results in increased expression of HAVCR1 protein] (PMID 38097005)
- IFNG protein affects the susceptibility to Antimony (PMID 11035738)
- IL12A protein affects the susceptibility to Antimony (PMID 11023473)
- IL12B protein affects the susceptibility to Antimony (PMID 11023473)
- [Antimony Potassium Tartrate results in increased abundance of Antimony] which results in increased expression of NCOA4 protein (PMID 39954839)
- [Antimony Potassium Tartrate results in increased abundance of Antimony] which results in increased expression of NOS2 protein (PMID 34571074)
- Fulvestrant inhibits the reaction [Antimony results in increased expression of PPARG protein] (PMID 37858840)
- 3-methyladenine inhibits the reaction [[Antimony Potassium Tartrate results in increased abundance of Antimony] which results in decreased expression of RBFOX3 protein] (PMID 39954839)
- [Antimony Potassium Tartrate results in increased abundance of Antimony] which results in decreased expression of RBFOX3 protein (PMID 39954839)

Effects on cell and tissue processes:
- [Antimony Potassium Tartrate results in increased abundance of Antimony] which results in increased apoptotic process, in Brain, Neurons (PMID 32920012)
- [Antimony results in increased lipid droplet formation] which results in increased abundance of Lipids, in 3T3-L1 Cells (PMID 37858840)
- Antimony results in increased negative regulation of cell population proliferation, in 3T3-L1 Cells (PMID 37858840)
- [Antimony Potassium Tartrate results in increased abundance of Antimony] which results in increased neuron death, in Hippocampus (PMID 39954839)
- [[Antimony Potassium Tartrate results in increased abundance of Antimony] which results in increased neuron death] which results in decreased expression of RBFOX3 protein, in Hippocampus (PMID 39954839)
- ferrostatin-1 inhibits the reaction [[[Antimony Potassium Tartrate results in increased abundance of Antimony] which results in increased neuron death] which results in increased expression of RBFOX3 protein], in Hippocampus (PMID 39954839)
- Antimony results in increased positive regulation of cell cycle phase transition, in 3T3-L1 Cells (PMID 37858840)
- Antimony results in increased positive regulation of reactive oxygen species biosynthetic process, in 3T3-L1 Cells (PMID 37858840)
- Antimony results in increased positive regulation of reactive oxygen species biosynthetic process, in Kidney (PMID 38097005)
- ferrostatin-1 inhibits the reaction [Antimony results in increased positive regulation of reactive oxygen species biosynthetic process], in Kidney (PMID 38097005)
